Curated chemical-gene interactions, Comparative Toxicogenomics Database
Organism: Aedes aegypti

The compound results in increased activity of protein:
- DOP1, DOP1R2 (PMID 22292096)

Interactions in context:
- [the compound results in increased activity of DOP1 protein] which results in increased abundance of Cyclic AMP (PMID 22292096)
- SCH 23390 inhibits the reaction [the compound results in increased activity of DOP1 protein] (PMID 22292096)
- Amitriptyline inhibits the reaction [the compound results in increased activity of DOP1R2 protein] (PMID 22292096)
- Amitriptyline inhibits the reaction [[the compound results in increased activity of DOP1R2 protein] which results in increased abundance of Cyclic AMP] (PMID 22292096)
- Butaclamol inhibits the reaction [the compound results in increased activity of DOP1R2 protein] (PMID 22292096)
- Butaclamol inhibits the reaction [[the compound results in increased activity of DOP1R2 protein] which results in increased abundance of Cyclic AMP] (PMID 22292096)
- Clozapine inhibits the reaction [the compound results in increased activity of DOP1R2 protein] (PMID 22292096)
- Clozapine inhibits the reaction [[the compound results in increased activity of DOP1R2 protein] which results in increased abundance of Cyclic AMP] (PMID 22292096)
- [the compound results in increased activity of DOP1R2 protein] which results in increased abundance of Cyclic AMP (PMID 22292096)
- Doxepin inhibits the reaction [the compound results in increased activity of DOP1R2 protein] (PMID 22292096)
- Doxepin inhibits the reaction [[the compound results in increased activity of DOP1R2 protein] which results in increased abundance of Cyclic AMP] (PMID 22292096)
- Flupenthixol inhibits the reaction [the compound results in increased activity of DOP1R2 protein] (PMID 22292096)
- Flupenthixol inhibits the reaction [[the compound results in increased activity of DOP1R2 protein] which results in increased abundance of Cyclic AMP] (PMID 22292096)
- Methiothepin inhibits the reaction [the compound results in increased activity of DOP1R2 protein] (PMID 22292096)
- Methiothepin inhibits the reaction [[the compound results in increased activity of DOP1R2 protein] which results in increased abundance of Cyclic AMP] (PMID 22292096)
- Mianserin inhibits the reaction [the compound results in increased activity of DOP1R2 protein] (PMID 22292096)
- Mianserin inhibits the reaction [[the compound results in increased activity of DOP1R2 protein] which results in increased abundance of Cyclic AMP] (PMID 22292096)
- SCH 23390 inhibits the reaction [the compound results in increased activity of DOP1R2 protein] (PMID 22292096)
- SCH 23390 inhibits the reaction [[the compound results in increased activity of DOP1R2 protein] which results in increased abundance of Cyclic AMP] (PMID 22292096)

Compound: Dopamine (MeSH D004298)
